Organism: Homo sapiens

Regulation collected from pathway and interaction resources:
NPB (Neuropeptide B) activates [this gene product] [CellChatDB, CellPhoneDB, CellTalkDB, Fantom5, Guide2Pharma, HINT, HPMR, HPRD, KEGG, Ramilowski2015, STRING, Wang, connectomeDB2020, iTALK, scConnect; PMID 12401809, 12118011, 12]
NPB acts on [this gene product] [Ramilowski2015; PMID 12118011, 12401809]
NPW (Neuropeptide W) activates [this gene product] [CellChatDB, CellPhoneDB, CellTalkDB, Fantom5, Guide2Pharma, HINT, HPMR, HPRD, Ramilowski2015, STRING, Wang, connectomeDB2020, iTALK, scConnect; PMID 12130646, 12401809]

Intercellular roles and location: cell surface, extracellular, plasma membrane, plasma membrane transmembrane, receptor, transmembrane

Target: NPBWR1
Identifier: P48145
Protein name: Neuropeptides B/W receptor type 1